A biochemical reaction

Equation:
(R)-Limonene + [Reduced NADPH---hemoprotein reductase] + Oxygen <=> (+)-trans-Carveol + [Oxidized NADPH---hemoprotein reductase] + H2O

Compounds:
  H2O (C00001, H2O)
  Oxygen (C00007, O2)
  [Reduced NADPH---hemoprotein reductase] (C03024)
  [Oxidized NADPH---hemoprotein reductase] (C03161)
  (R)-Limonene (C06099, C10H16)
  (+)-trans-Carveol (C11409, C10H16O)

Substrate-product pairs:
  NADPH / NADP+ (RC00001)
  (R)-Limonene / (+)-trans-Carveol (RC00723)

Pathways:
  Monoterpenoid biosynthesis (map00902)
  Limonene degradation (map00903)
  Microbial metabolism in diverse environments (map01120)

Name of this reaction: (R)-limonene,[reduced NADPH---hemoprotein reductase]:oxygen oxidoreductase (6-hydroxylating)
KEGG reaction R06119

Enzymes:
  (R)-limonene 6-monooxygenase (EC 1.14.14.53)

Cross-references:
  RHEA: 18960
